Reaction: UDP-D-galactose + myo-Inositol <-> UDP + 1-alpha-D-Galactosyl-myo-inositol (SABIO-RK)